Candidate Homo sapiens genes, from OCR of the figure and alias matching: AOC3, AOC2

Caption: Gene expression patterns for the candidate gibberellin (GA) and jasmonic acid (JA) biosynthetic and signalling pathways. Genes that were significantly differentially expressed between coastal and inland plants (genotype main effect, yellow filled square) are shown. The names of genes with higher expression in inland plants are indicated with orange letters, while genes with higher expression in coastal plants are indicated by blue letters. Other significant contrasts are also indicated by filled squares: 4leaf vs. 2leaf (orange), bud vs. 2leaf (red), genotype interaction with 4leaf vs. 2leaf (blue), and genotype interaction with bud vs. 2leaf (purple). Bolded gene names indicate LFC > 2 for the genotype main effect
Paper: Gene Expression Divergence Between Locally Adapted Inland Annual and Coastal Perennial Ecotypes of Mimulus guttatus Across Developmental Stages. Jason D. Olsen, et al. Mol Ecol. 2025 Aug 14;34(22). PMC12617065, F2
Pathway figure: Gene expression patterns for the candidate gibberellin (GA) and jasmonic acid (JA) biosynthetic and signalling pathways
